Possible Homo sapiens genes, matched automatically to the figure's text: RPE, AMD1, AMD1P2, IL1A, IL1B, IL6, TNF, NFKB1

Caption: Schematic Representation of AAV2-shmTOR Therapy in Age-Related Macular Degeneration (AMD). Normal Retina (Left): Illustrates a healthy retina with intact photoreceptor cells, retinal pigment epithelium (RPE), and endothelial cells. Microglia are shown resting, contributing to maintaining homeostasis without significant inflammation. Pathological Retina (Middle): Depicts an inflamed retina affected by AMD, where TNF-α triggers microglia activation, leading to increased secretion of pro-inflammatory cytokines, including IL-1β and IL-6. This inflammatory response activates the NF-κB signaling pathway, resulting in cellular damage and disruption of retinal structure. AAV2-shmTOR Treated Retina (Right): Demonstrates the therapeutic effect of AAV2-shmTOR in reducing retinal inflammation. After treatment, AAV2-shmTOR significantly reduces the expression of IL-1β and IL-6, restoring the structural integrity of retinal cells and reducing inflammatory damage. Green microglia: Resting microglia; Red microglia: Activated microglia; Orange/Yellow dots: IL-1β and IL-6 cytokines; Red diamond: TNF-α; Blue particles: AAV2-shmTOR. AAV2, adeno-associated virus serotype 2; shmTOR, short hairpin RNA targeting mTOR; AMD, age-related macular degeneration; IL-1β, interleukin-1 beta; IL-6, interleukin-6; TNF-α, tumor necrosis factor-alpha; RPE, retinal pigment epithelium. Data Availability Statement
Paper: Therapeutic potential of AAV2-shmTOR gene therapy in reducing retinal inflammation and preserving endothelial Integrity in age-related macular degeneration. Jin Kim, et al. Sci Rep. 2025;15(NA). PMC11923296, F6
Pathway figure: AAV2-shmTOR Therapy in Age-Related Macular Degeneration (AMD)
